Organism: Shewanella halifaxensis HAW-EB4
Source: RegPrecise 3
Regulator type: Transcription factor
Regulation mode: activator
Size: 2 genes in 1 operons
Method: comparative genomics reconstruction; positions are relative to the first gene's start codon

Regulated operons:
- deoD-deoT. Site: TGCGGACTAATGTCCTCT at -72 (score 5.5). Genes: deoD (Shal_3869): Purine nucleoside phosphorylase (EC 2.4.2.1); deoT (Shal_3870): Predicted purine nucleoside transporter, MFS superfamily.

Regulon: DeoR regulon
Biological process: Nucleoside utilization
Regulator family: CRP
Regulator locus tag: Shal_3871
Regulog: DeoR - Shewanellaceae
